Curated chemical-gene interactions, Comparative Toxicogenomics Database
Organism: Rattus norvegicus

The compound results in increased expression of mRNA:
- Tp53 (PMID 38418425)

Effects on cell and tissue processes:
- the compound affects amine metabolic process, in Feces (PMID 35588986)
- the compound affects amine metabolic process, in Plasma (PMID 35588986)
- [the compound affects amine metabolic process] which results in decreased abundance of 3-(indol-3-yl)propionic acid, in Plasma (PMID 35588986)
- [the compound affects amine metabolic process] which results in decreased abundance of alpha-ketoisocaproic acid, in Plasma (PMID 35588986)
- [the compound affects amine metabolic process] which results in decreased abundance of Creatinine, in Feces (PMID 35588986)
- [the compound affects amine metabolic process] which results in decreased abundance of dehydroalanine, in Feces (PMID 35588986)
- [the compound affects amine metabolic process] which results in decreased abundance of Sarcosine, in Feces (PMID 35588986)
- the compound affects amino acid metabolic process, in Feces (PMID 35588986)
- the compound affects amino acid metabolic process, in Plasma (PMID 35588986)
- [the compound affects amino acid metabolic process] which results in decreased abundance of Alanine, in Plasma (PMID 35588986)
- [the compound affects amino acid metabolic process] which results in decreased abundance of Lysine, in Plasma (PMID 35588986)
- [the compound affects amino acid metabolic process] which results in decreased abundance of Phenylalanine, in Plasma (PMID 35588986)
- [the compound affects amino acid metabolic process] which results in decreased abundance of Tryptophan, in Feces (PMID 35588986)
- [the compound affects amino acid metabolic process] which results in increased abundance of Glutamic Acid, in Feces (PMID 35588986)
- [the compound affects amino acid metabolic process] which results in increased abundance of Serine, in Feces (PMID 35588986)
- the compound affects bile acid metabolic process, in Plasma (PMID 35588986)
- [the compound affects bile acid metabolic process] which results in decreased abundance of Glycochenodeoxycholic Acid, in Plasma (PMID 35588986)
- [the compound affects bile acid metabolic process] which results in decreased abundance of Glycodeoxycholic Acid, in Plasma (PMID 35588986)
- [the compound affects bile acid metabolic process] which results in decreased abundance of glycoursodeoxycholic acid, in Plasma (PMID 35588986)
- [the compound affects bile acid metabolic process] which results in decreased abundance of muricholic acid, in Plasma (PMID 35588986)
- the compound affects carbohydrate metabolic process, in Feces (PMID 35588986)
- the compound affects carbohydrate metabolic process, in Plasma (PMID 35588986)
- [the compound affects carbohydrate metabolic process] which results in decreased abundance of glucose-1-phosphate, in Feces (PMID 35588986)
- [the compound affects carbohydrate metabolic process] which results in decreased abundance of Glucuronic Acid, in Feces (PMID 35588986)
- [the compound affects carbohydrate metabolic process] which results in decreased abundance of Glucuronic Acid, in Plasma (PMID 35588986)
- [the compound affects carbohydrate metabolic process] which results in decreased abundance of Inositol, in Feces (PMID 35588986)
- [the compound affects carbohydrate metabolic process] which results in decreased abundance of Xylose, in Feces (PMID 35588986)
- [the compound affects carbohydrate metabolic process] which results in increased abundance of Hexoses, in Plasma (PMID 35588986)
- [the compound affects carbohydrate metabolic process] which results in increased abundance of Ribose metabolite, in Feces (PMID 35588986)
- the compound affects generation of precursor metabolites and energy, in Feces (PMID 35588986)
- the compound affects generation of precursor metabolites and energy, in Plasma (PMID 35588986)
- [the compound affects generation of precursor metabolites and energy] which results in decreased abundance of Succinic Acid, in Feces (PMID 35588986)
- [the compound affects generation of precursor metabolites and energy] which results in decreased abundance of Succinic Acid, in Plasma (PMID 35588986)
- the compound affects hormone metabolic process, in Plasma (PMID 35588986)
- [the compound affects hormone metabolic process] which results in increased abundance of Epinephrine, in Plasma (PMID 35588986)
- the compound affects lipid metabolic process, in Feces (PMID 35588986)
- the compound affects lipid metabolic process, in Plasma (PMID 35588986)
- [the compound affects lipid metabolic process] which results in decreased abundance of cetyl alcohol, in Feces (PMID 35588986)
- [the compound affects lipid metabolic process] which results in decreased abundance of myristyl alcohol, in Feces (PMID 35588986)
- [the compound affects lipid metabolic process] which results in decreased abundance of stearyl alcohol, in Feces (PMID 35588986)
- [the compound affects lipid metabolic process] which results in increased abundance of Dodecanol, in Plasma (PMID 35588986)
- [the compound affects lipid metabolic process] which results in increased abundance of phosphatidal ethanolamines, in Plasma (PMID 35588986)
- the compound affects metabolic process, in Feces (PMID 35588986)
- [the compound affects metabolic process] which results in decreased abundance of beta-glycerophosphoric acid, in Feces (PMID 35588986)
- [the compound affects metabolic process] which results in decreased abundance of diglycerol phosphate, in Feces (PMID 35588986)
- [the compound affects metabolic process] which results in decreased abundance of dihydroxy-vitamin D3, in Feces (PMID 35588986)
- [the compound affects metabolic process] which results in decreased abundance of Glycine metabolite, in Feces (PMID 35588986)
- [the compound affects metabolic process] which results in decreased abundance of Kynurenic Acid, in Feces (PMID 35588986)
- [the compound affects metabolic process] which results in decreased abundance of stigmastanol, in Feces (PMID 35588986)
- [the compound affects metabolic process] which results in increased abundance of 4-hydroxybenzoic acid, in Feces (PMID 35588986)
- [the compound affects metabolic process] which results in increased abundance of Carnosine, in Feces (PMID 35588986)
- [the compound affects metabolic process] which results in increased abundance of Cucurbitacins, in Feces (PMID 35588986)
- [the compound affects metabolic process] which results in increased abundance of N-acetylcytidine, in Feces (PMID 35588986)
- [the compound affects metabolic process] which results in increased abundance of N-acetylhistidine, in Feces (PMID 35588986)
- [the compound affects metabolic process] which results in increased abundance of pipecolic acid, in Feces (PMID 35588986)
- [the compound affects metabolic process] which results in increased abundance of Pyridoxal, in Feces (PMID 35588986)
- [the compound affects metabolic process] which results in increased abundance of Uric Acid, in Feces (PMID 35588986)
- the compound affects neurotransmitter metabolic process, in Feces (PMID 35588986)
- [the compound affects neurotransmitter metabolic process] which results in increased abundance of Serotonin, in Feces (PMID 35588986)
- the compound affects nucleobase metabolic process, in Feces (PMID 35588986)
- [the compound affects nucleobase metabolic process] which results in decreased abundance of Adenine, in Feces (PMID 35588986)
- [the compound affects nucleobase metabolic process] which results in decreased abundance of Cytosine, in Feces (PMID 35588986)
- the compound results in increased positive regulation of apoptotic process, in Blood, Monocytes (PMID 38418425)
- the compound results in increased positive regulation of lymphocyte proliferation, in Blood (PMID 38418425)
- the compound results in increased positive regulation of nitric oxide biosynthetic process, in Blood, Monocytes (PMID 38418425)

Compound: acetosulfame (MeSH C006362)
